Organism: Homo sapiens
Source: CollecTRI2
Regulator class: DNA-binding transcription factor
Content: signed links from curated resources and from text mining of abstracts (ExTRI2); counts in brackets are statements of an increase or a decrease

Activated targets (5):
- ACOD1 (aconitate decarboxylase 1): ExTRI2 (2 up, 0 down); PMID 35586249
- CCNA2 (cyclin A2): ExTRI2; PMID 15235584
- CCNB1 (cyclin B1): ExTRI2; PMID 15235584
- CX3CL1 (C-X3-C motif chemokine ligand 1): ExTRI2 (3 up, 0 down); PMID 24631198
- IL1B (interleukin 1 beta): ExTRI2; PMID 20463815

Repressed targets (2):
- BCL2L11 (BCL2 like 11): ExTRI2; PMID 25032866
- KRAS (KRas proto-oncogene, GTPase): ExTRI2, GOA (0 up, 6 down); PMID 15897875, 18361917

Targets with no sign in the literature, given a positive sign by the database's default rules (3):
- ELAVL2 (ELAV like RNA binding protein 2): ExTRI2; PMID 33564309
- TNP1 (transition protein 1): ExTRI2; PMID 31793700
- PRM1 (protamine 1): ExTRI2; PMID 31793700

Regulator: ESX1 (ESX homeobox 1)
